Pathway: L-tryptophan degradation via kynurenine pathway
Organism: Drosophila erecta (Fruit fly)

Class: Amino-acid degradation

Sub-pathway: L-kynurenine from L-tryptophan
Step 1 of 2: Tryptophan 2,3-dioxygenase, gene v, UniProt B3NVC6, EC 1.13.11.11
  L-tryptophan + O2 = N-formyl-L-kynurenine [RHEA:24536]
  Cofactors: heme
  Evidence for the pathway: by sequence model
